EC 3.5.4.4: adenosine deaminase (BRENDA) (part 2 of 6)
Reaction: adenosine + H2O = Inosine + NH3

Iwaki-Egawa, S.; Namiki, C.; Watanabe, Y. Adenosine deaminase 2 from chicken liver: purification, characterization, and N-terminal amino acid sequence (2004), Comp. Biochem. Physiol. B, 137, 247-254.
Organisms: Gallus gallus
Natural substrates and products: the enzyme is involved in purine metabolism and plays an important role in the mechanism of the immune system
Substrates and products: 2'-deoxyadenosine + H2O -> 2'-deoxyinosine + NH3 (118.9% of the activity with adenosine); 5'-AMP + H2O -> 5'-IMP + NH3 (1.4% of the activity with adenosine); adenosine + H2O -> inosine + NH3; no activity with 3'-deoxyadenosine, 2',3'-deoxyadenosine and 2'-O-methyladenosine
Inhibitors (-): 2'-deoxycoformycin (0.15 nM, 50% inhibition); no inhibition by erythro-9-(2-hydroxy-3-nonyl)-adenine hydrochloride
KM: 0.144 mM for adenosine; 0.333 mM for 2'-deoxyadenosine
Source tissue: liver
Post-translational modification: glycoprotein (following treatment with N-glycosidase, the molecular weight changes from 61000 Da to 55000 Da)
Subunits: dimer (2 * 61000, SDS-PAGE)
Molecular weight: 61000 Da (2 * 61000, SDS-PAGE); 110000 Da (gel filtration)
pH optimum: 6.5
Names used: ADA2; adenosine deaminase 2

Alrokayan, S. Purification and characterization of adenosine deaminase from camel skeletal muscle (2002), Int. J. Biochem. Cell Biol., 34, 1608-1618.
Organisms: Camelus dromedarius
Substrates and products: adenosine + H2O -> inosine + NH3
Inhibitors (-): Cu2+ (0.029 mM, 50% inhibition); Mg2+ (0.055 mM, 50% inhibition); Mn2+ (0.046 mM, 50% inhibition); purine riboside
Ki: 0.016 mM for purine riboside (pH 7.5, 25°C)
KM: 0.0147 mM for adenosine (pH 7.5, 25°C)
kcat: 18.5 s-1 for adenosine (pH 7.5, 25°C)
Specific activity: 25.87 µmol/min/mg
Source tissue: skeletal muscle
Subunits: monomer (1 * 43000, SDS-PAGE)
Molecular weight: 43000 Da (gel filtration)
pH optimum: 7.75
Temperature optimum: 25 °C
pI: 4.9 (isoelectric focusing)
Thermal stability: 25 °C (half-life: 636 min); 50 °C (half-life: 61 min); 70 °C (20 min, complete inactivation)
Storage: 4°C, 50 mM Tris-HCl, pH 7.5, 0.1 mM adenosine, 0.01 mg enzyme per ml, stable for 6 months

Castro, C.; Britt, B.M. Binding thermodynamics of the transition state analogue coformycin and of the ground state analogue 1-deazaadenosine to bovine adenosine deaminase (2001), J. Enzyme Inhib., 16, 217-232.
Organisms: Bos taurus
Substrates and products: the enzyme may facilitate catalysis via the formation of a stabilizing conformation at the reaction transition state
Inhibitors (-): 1-deazaadenosine
Source tissue: spleen
Names used: ADA

Ataie, G.; Safarian, S.; Divsalar, A.; Saboury, A.A.; Moosavi-Movahedi, A.A.; Ranjbar, B.; Cristalli, G.; Mardanian, S. Kinetic and structural analysis of the inhibition of adenosine deaminase by acetaminophen (2004), J. Enzyme Inhib. Med. Chem., 19, 71-78.
Organisms: Bos taurus
Substrates and products: adenosine + H2O -> inosine + NH3
Inhibitors (-): acetaminophen (competitive at 27°C, uncompetitive at 37°C)
Ki: 0.126 mM for acetaminophen (pH 7.5, 27°C); 0.214 mM for acetaminophen (pH 7.5, 37°C)
Source tissue: intestine (mucosa)

Reayi, A.; Hosmane, R.S. Inhibition of adenosine deaminase by novel 5:7 fused heterocycles containing the imidazo[4,5-e][1,2,4]triazepine ring system: a structure-activity relationship study (2004), J. Med. Chem., 47, 1044-1050.
Organisms: Bos taurus
Substrates and products: adenosine + H2O -> inosine + NH3
Inhibitors (-): 7,8-dihydro-1-p-methoxybenzyl-6H-6,7-dimethyl-8-propoxyimidazo[4,5-e][1,2,4]-triazepine; 7,8-dihydro-1-p-methoxybenzyl-8-(2-methoxyethoxy)-6H-6,7-dimethylimidazo[4,5-e][1,2,4]triazepine; 7,8-dihydro-1-p-methoxybenzyl-8-(3-methylbenzyloxy)-6H-6,7-dimethylimidazo[4,5-e][1,2,4]triazepine; 7,8-dihydro-1-p-methoxybenzyl-8-(4-methoxybenzyloxy)-6H-6,7-dimethylimidazo[4,5-e][1,2,4]triazepine; 7,8-dihydro-8-ethoxy-1-p-methoxybenzyl-6H-6,7-dimethylimidazo[4,5-e][1,2,4]triazepine; 7,8-dihydro-8-isopropoxy-1-p-methoxybenzyl-6H-6,7-dimethylimidazo[4,5-e][1,2,4]triazepine; 7,8-dihydro-8-methoxy-1-p-methoxybenzyl-6H-6,7-dimethylimidazo[4,5-e][1,2,4]triazepine; 8-butoxy-7,8-dihydro-1-p-methoxybenzyl-6H-6,7-dimethylimidazo[4,5-e][1,2,4]triazepine
Ki: 0.012 mM for 7,8-dihydro-1-p-methoxybenzyl-6H-6,7-dimethyl-8-propoxyimidazo[4,5-e][1,2,4]-triazepine (pH 7.0, 25°C); 0.015 mM for 8-butoxy-7,8-dihydro-1-p-methoxybenzyl-6H-6,7-dimethylimidazo[4,5-e][1,2,4]triazepine (pH 7.0, 25°C); 0.02 mM for 7,8-dihydro-8-ethoxy-1-p-methoxybenzyl-6H-6,7-dimethylimidazo[4,5-e][1,2,4]triazepine (pH 7.0, 25°C); 0.023 mM for 7,8-dihydro-1-p-methoxybenzyl-8-(2-methoxyethoxy)-6H-6,7-dimethylimidazo[4,5-e][1,2,4]triazepine (pH 7.0, 25°C); 0.024 mM for 7,8-dihydro-8-methoxy-1-p-methoxybenzyl-6H-6,7-dimethylimidazo[4,5-e][1,2,4]triazepine (pH 7.0, 25°C); 0.03 mM for 7,8-dihydro-8-isopropoxy-1-p-methoxybenzyl-6H-6,7-dimethylimidazo[4,5-e][1,2,4]triazepine (pH 7.0, 25°C); 0.077 mM for 7,8-dihydro-1-p-methoxybenzyl-8-(4-methoxybenzyloxy)-6H-6,7-dimethylimidazo[4,5-e][1,2,4]triazepine (pH 7.0, 25°C); 0.093 mM for 7,8-dihydro-1-p-methoxybenzyl-8-(3-methylbenzyloxy)-6H-6,7-dimethylimidazo[4,5-e][1,2,4]triazepine (pH 7.0, 25°C)
Source tissue: spleen

Sharoyan, S.; Antonyan, A.; Mardanyan, S.; Lupidi, G.; Cristalli, G. Influence of dipeptidyl peptidase IV on enzymatic properties of adenosine deaminase (2006), Acta Biochim. Pol., 53, 539-546.
Organisms: Bos taurus, Homo sapiens
Protein: small and large isozymes SADA and LADA [Bos taurus, Homo sapiens]
Reaction and mechanism: adenosine + H2O = inosine + NH3 (reaction mechanism, structure-function relationship of ADA and dipeptidyl peptidase IV) [Homo sapiens, Bos taurus]
Natural substrates and products: 2'-deoxyadenosine + H2O => 2'-deoxyinosine + NH3 [Homo sapiens, Bos taurus]; adenosine + H2O => inosine + NH3 [Homo sapiens, Bos taurus]; the enzyme is bound and complexed by the cell membraneous dipeptidyl peptidase IV, which is identical to the activated immune cell antigen CD26, playing a role in the immune system, overview [Bos taurus]; the large isozyme is bound and complexed by the cell membraneous dipeptidyl peptidase IV, which is identical to the activated immune cell antigen CD26, playing a role in the immune system, overview [Homo sapiens]
Substrates and products: substrate specificities of the large and the small isozyme, overview [Homo sapiens, Bos taurus]
Inhibitors (-): 1-deaza-erythro-9-(2-hydroxy-3-nonyl)adenine (i.e. 1-dEHNA) [Bos taurus, Homo sapiens]; 1-deazaadenosine [Bos taurus, Homo sapiens]; 3-deaza-erythro-9-(2-hydroxy-3-nonyl)adenine (i.e. 3-dEHNA) [Bos taurus, Homo sapiens]; 3-deazaadenosine [Bos taurus, Homo sapiens]; erythro-9-(2-hydroxy-3-nonyl)adenine (i.e. EHNA) [Bos taurus, Homo sapiens]
Ki: inhibition kinetics of the large and the small isozyme [Bos taurus]; inhibition kinetics of the large isozyme [Homo sapiens]; 0.000021 mM for erythro-9-(2-hydroxy-3-nonyl)adenine (kidney cortex large isozyme) [Bos taurus]; 0.000025 mM for 3-deaza-erythro-9-(2-hydroxy-3-nonyl)adenine (blood serum large isozyme) [Homo sapiens]; 0.00003 mM for erythro-9-(2-hydroxy-3-nonyl)adenine (pleural fluid large isozyme) [Homo sapiens]; 0.000036 mM for 3-deaza-erythro-9-(2-hydroxy-3-nonyl)adenine (pleural fluid large isozyme) [Homo sapiens]; 0.00004 mM for erythro-9-(2-hydroxy-3-nonyl)adenine (lung small isozyme) [Bos taurus]; 0.00005 mM for 3-deaza-erythro-9-(2-hydroxy-3-nonyl)adenine (kidney cortex large isozyme) [Bos taurus]; 0.000057 mM for erythro-9-(2-hydroxy-3-nonyl)adenine (spleen small isozyme) [Bos taurus]; 0.00006 mM for erythro-9-(2-hydroxy-3-nonyl)adenine (blood serum large isozyme) [Homo sapiens]; 0.00011 mM for 3-deaza-erythro-9-(2-hydroxy-3-nonyl)adenine (spleen small isozyme) [Bos taurus]; 0.00012 mM for 3-deaza-erythro-9-(2-hydroxy-3-nonyl)adenine (lung small isozyme) [Bos taurus]; 0.0004 mM for 1-deaza-erythro-9-(2-hydroxy-3-nonyl)adenine (kidney cortex large isozyme) [Bos taurus]; 0.00045 mM for 1-deaza-erythro-9-(2-hydroxy-3-nonyl)adenine (pleural fluid large isozyme) [Homo sapiens]; 0.0006 mM for 1-deaza-erythro-9-(2-hydroxy-3-nonyl)adenine (blood serum large isozyme) [Homo sapiens]; 0.0011 mM for 1-deaza-erythro-9-(2-hydroxy-3-nonyl)adenine (spleen small isozyme) [Bos taurus]; 0.0012 mM for 1-deaza-erythro-9-(2-hydroxy-3-nonyl)adenine (lung small isozyme) [Bos taurus]; 0.0016 mM for 1-deazaadenosine (kidney cortex large isozyme) [Bos taurus]; 0.0025 mM for 1-deazaadenosine (pleural fluid large isozyme) [Homo sapiens]; 0.0029 mM for 1-deazaadenosine (blood serum large isozyme) [Homo sapiens]; 0.0029 mM for 1-deazaadenosine (lung small isozyme) [Bos taurus]; 0.0057 mM for 1-deazaadenosine (spleen small isozyme) [Bos taurus]; 0.52 mM for 3-deazaadenosine (blood serum large isozyme) [Homo sapiens]; 0.69 mM for 3-deazaadenosine (kidney cortex large isozyme) [Bos taurus]; 0.81 mM for 3-deazaadenosine (lung small isozyme) [Bos taurus]; 1 mM for 3-deazaadenosine (above, pleural fluid large isozyme) [Homo sapiens]; 1 mM for 3-deazaadenosine (above, spleen small isozyme) [Bos taurus]
KM: kinetics of the large and the small isozyme [Homo sapiens, Bos taurus]; 0.039 mM for 2'-deoxyadenosine (kidney cortex large isozyme) [Bos taurus]; 0.04 mM for 2'-deoxyadenosine (pleural fluid large isozyme) [Homo sapiens]; 0.042 mM for 2'-deoxyadenosine (blood serum large isozyme) [Homo sapiens]; 0.053 mM for adenosine (blood serum large isozyme) [Homo sapiens]; 0.056 mM for adenosine (kidney cortex large isozyme) [Bos taurus]; 0.07 mM for adenosine (pleural fluid large isozyme) [Homo sapiens]; 0.093 mM for adenosine (spleen small isozyme) [Bos taurus]; 0.129 mM for adenosine (lung small isozyme) [Bos taurus]; 0.135 mM for 2'-deoxyadenosine (spleen small isozyme) [Bos taurus]; 0.189 mM for 2'-deoxyadenosine (lung small isozyme) [Bos taurus]
Specific activity: 0.45 µmol/min/mg (purified large isozyme from blood serum) [Homo sapiens]; 0.65 µmol/min/mg (purified large isozyme from pleural fluid) [Homo sapiens]; 5.4 µmol/min/mg (purified small isozyme from kidney cortex) [Bos taurus]; 350 µmol/min/mg (purified small isozyme from lung and spleen) [Bos taurus]
Localisation: extracellular (LADA) [Homo sapiens]; membrane (large isozyme LADA) [Homo sapiens, Bos taurus]; soluble (small subunit SADA) [Homo sapiens, Bos taurus]
Source tissue: blood (LADA) [Homo sapiens]; kidney (cortex) [Bos taurus]; lung (SADA) [Bos taurus]; pleural fluid (LADA) [Homo sapiens]; serum (LADA) [Homo sapiens]; spleen (SADA) [Bos taurus]
Subunits: the enzyme exists as large and small isozymes, SADA and LADA, the latter is formed by the catalytic subunit monomer, the first by SADA complexed with the ADA complexing protein, i.e. the dipeptidyl peptidase IV [Homo sapiens, Bos taurus]
pH optimum: 6.5-7.6 (large isozyme from kidney cortex) [Bos taurus]; 6.5-7.8 (large isozyme from blood serum) [Homo sapiens]; 6.5-8.1 (small isozyme from lung) [Bos taurus]
Storage: -20°C, purified large subunit, 2 months without loss of activity [Homo sapiens, Bos taurus]
Purification: purification of the soluble large isozyme complexed with dipeptidyl peptidase IV from blood serum and pleural fluid by anion exchange chromatography, gel filtration, and affinity chromatography steps to about 90% purity [Homo sapiens]; small isozyme from lung and spleen to homogeneity, purification of the soluble large isozyme complexed with dipeptidyl peptidase IV from kidney cortex by anion exchange chromatography, gel filtration, and affinity chromatography steps to about 90% purity [Bos taurus]
Names used: ADA [Homo sapiens, Bos taurus]; LADA [Homo sapiens]; SADA [Homo sapiens]

Adachi, H.; Takano, K.; Niino, A.; Matsumura, H.; Kinoshita, T.; Warizaya, M.; Inoue, T.; Mori, Y.; Sasaki, T. Solution stirring initiates nucleation and improves the quality of adenosine deaminase crystals (2005), Acta Crystallogr. Sect. D, D61, 759-762.
Organisms: Bos taurus
Inhibitors (-): purine riboside
Source tissue: commercial preparation
Crystal structure: commercial enzyme preparation at 20 mg/ml, native enzyme or complexed with inhibitor purine riboside, sitting drop vapour diffusion method, micro-stirring technique over 2 weeks, from 2.2 M ammonium sulfate, 2% 2-methyl-2,4-pentanediol, 0.1 M MES, pH 6.0, 20°C, with reservoir solution containing 20% 2-propanol, 20% PEG 4000, 0.1 M citrate, pH 5.6, X-ray diffraction structure determination and analysis at 1.8 A resolution
Names used: ADA

Tuluce, Y.; Celik, I. Effects of indole-3-acetic acid and kinetin on the adenosine deaminase activity in various tissues of rats (2005), Asian J. Chem., 18, 528-532.
Organisms: Rattus norvegicus
Protein: Sprague-Dawley rats
Substrates and products: adenosine + H2O => inosine + NH3
Inhibitors (-): indole-3-acetic acid (the plant hormone decreases enzyme activity in hearts, but not in kidney and muscle); kinetin (the plant hormone decreases enzyme activity in hearts, but not in kidney and muscle)
Source tissue: heart; kidney; muscle

Zavialov, A.V.; Engstroem, A. Human ADA2 belongs to a new family of growth factors with adenosine deaminase activity (2005), Biochem. J., 391, 51-57.
Organisms: Homo sapiens
Protein: ADA2 (Q9NZK5) (isozyme ADA2)
Natural substrates and products: adenosine + H2O -> inosine + NH3 (isozyme ADA2 is important in lymphocyte activation, and may be active in sites of inflammation and during hypoxia and in areas of tumor growth with elevated adenosine levels and acidic pH, overview)
Substrates and products: adenosine + H2O -> inosine + NH3
Inhibitors (-): erythro-9-(2-hydroxy-3-nonyl)adenine (i.e. EHNA)
Specific activity: 166 µmol/min/mg (purified isozyme ADA2)
Source tissue: lymphocyte
pH range: 5.6-8.2 (isozyme ADA2)
Temperature optimum: 37 °C (assay at)
Purification: isozyme ADA2, 138.3fold by immunoglobulin and heparin affinity chromatography in two alternated sequences, and gel filtration
Names used: ADA

Iwaki-Egawa, S.; Yamamoto, T.; Watanabe, Y. Human plasma adenosine deaminase 2 is secreted by activated monocytes (2006), Biol. Chem., 387, 319-321.
Organisms: Homo sapiens
Protein: isozymes ADA1 and ADA2
Natural substrates and products: 2'-deoxyadenosine + H2O -> 2'-deoxyinosine + NH3 (the enzyme plays an important role in the immune system); adenosine + H2O -> inosine + NH3 (the enzyme plays an important role in the immune system)
Substrates and products: 2'-deoxyadenosine + H2O -> 2'-deoxyinosine + NH3; adenosine + H2O -> inosine + NH3
Inhibitors (-): 2'-deoxyformycin (50% inhibition of isozyme ADA2 at 0.09 mM); erythro-9-(2-hydroxy-3-nonyl)adenine (i.e. EHNA, specific for isozyme ADA1, no inhibition of isozyme ADA2)
KM: isozymes ADA1 and ADA2 are kinetically distinct; 2.15 mM for adenosine
Specific activity: 1.2 µmol/min/mg (purified isozyme ADA2)
Localisation: extracellular (isoyzme ADA2 is secreted by activated monocytes to blood plasma)
Source tissue: B-cell (isozyme ADA1); blood plasma (isozyme ADA2); monocyte (of peripheral blood); distribution of isozymes; T-lymphocyte (isoyzme ADA1)
Subunits: dimer (2 * 67000, SDS-PAGE)
Molecular weight: 67000 Da (2 * 67000, SDS-PAGE); 110000 Da (isozyme ADA2, gel filtration)
Purification: isozyme ADA2 400fold from plasma by ammonium sulfate fractionation, anion exchange chromatography, adsorption chromatography, and gel filtration
Names used: ADA2; adenosine deaminase 2

Vale, M.R.; Pereira, R.V.; Almeida, S.M.; Almeida, Y.M.; Nunes, S.F. Characterization of adenosine deaminase (ADA) in hemolymph of Biomphalaria glabrata (2005), Braz. J. Biol., 65, 371-376.
Organisms: Biomphalaria glabrata
Natural substrates and products: adenosine + H2O -> inosine + NH3 (key enzyme in controlling intra- and extracellular adenosine levels)
Substrates and products: adenosine + H2O -> inosine + NH3
KM: kinetics; 0.734 mM for adenosine (pH 6.8, 37°C)
Specific activity: 834 µmol/min/mg (pH 6.8, 25°C, enzyme from hemolymph); 2029 µmol/min/mg (pH 6.8, 37°C, enzyme from hemolymph)
Source tissue: hemolymph
pH optimum: 6.2-7.8
Temperature optimum: 37 °C
Thermal stability: 50 °C (26% loss of activity after 2 min, 70% loss after 15 min)
Names used: ADA

Kashyap, R.S.; Kainthla, R.P.; Mudaliar, A.V.; Purohit, H.J.; Taori, G.M.; Daginawala, H.F. Cerebrospinal fluid adenosine deaminase activity: a complimentary tool in the early diagnosis of tuberculous meningitis (2006), Cerebrospinal Fluid Res., 3, 5.
Organisms: Homo sapiens
Protein: healthy persons and tuberculous or non-infectious meningitis patients
Natural substrates and products: adenosine + H2O -> inosine + NH3
Specific activity: activity in cerebrospinal fluid of healthy persons and tuberculous or non-infectious meningitis patients
Localisation: extracellular
Source tissue: cerebrospinal fluid (the enzyme activity is highest in tuberculous meningitis patients, followed by non-infectious meningitis patients and healthy persons, the latter showing the lowest activity)
Names used: ADA

Aghaei, M.; Karami-Tehrani, F.; Salami, S.; Atri, M. Adenosine deaminase activity in the serum and malignant tumors of breast cancer: the assessment of isoenzyme ADA1 and ADA2 activities (2005), Clin. Biochem., 38, 887-891.
Organisms: Homo sapiens
Protein: isoenzymes ADA1 and ADA2
Inhibitors (-): erythro-9-(2-hydroxy-3-nonyl)adenine (i.e. EHNA, specific for isozyme ADA1)
Source tissue: blood serum (the activity of isozyme ADA2 is increased in individuals with cancer); breast; breast cancer cell (the activity of isozyme ADA2 is increased)
Names used: ADA

Hitoglou, S.; Zournatzi, V.; Gougoustamou, D.; Hatzistilianou, M.; Tzafettas, J. Adenosine deaminase activity and its isoenzyme pattern in women with recurrent spontaneous abortions (2004), Gynecol. Obstet. Invest., 58, 126-129.
Organisms: Homo sapiens
Protein: female, isozymes ADA1 and ADA2
Natural substrates and products: adenosine + H2O -> inosine + NH3 (the enzyme expression and activity is suppressed in normal pregnancy, but not in woman with recurrent spontaneous abortion)
Substrates and products: adenosine + H2O -> inosine + NH3
Inhibitors (-): erythro-9-(2-hydroxy-3-nonyl)adenine (i.e. EHNA)
Localisation: extracellular (blood serum)
Source tissue: blood serum; lymphocyte (peripheral blood); placenta (trophoblast, enzyme activity and its isoenzyme pattern in women with recurrent spontaneous abortions); trophoblast (differentiating)
Names used: ADA

Kozat, S.; Ekin, S.; Kaya, A.; Denizhan, V. Serum adenosine deaminase activity and biochemical parameters in chronic fascioliasis in sheep (2006), Indian Vet. J., 83, 349-350.
Organisms: Ovis aries
Protein: femal Akkaraman sheep, healthy or with chronic fascioliasis
Natural substrates and products: adenosine + H2O => inosine + NH3 (the enzyme is involved in the bile duct-inflammation and fibrosis caused chronic fascioliasis including an atrophy of the liver parenchyma and liver cirrhosis)
Substrates and products: adenosine + H2O => inosine + NH3
Localisation: extracellular
Source tissue: liver; enzyme activity is increased in chronic fascioliasis; serum
Application: diagnostics (the enzym elevle is a useful biochemical parameter for assessing the functional status of liver of sheep with chronicle fascioliasis)
Names used: ADA

Paul, M.K.; Grover, V.; Mukhopadhyay, A.K. Merits of HPLC-based method over spectrophotometric method for assessing the kinetics and inhibition of mammalian adenosine deaminase (2005), J. Chromatogr. B, 822, 146-153.
Organisms: Bos taurus, Homo sapiens
Protein: calf [Bos taurus]
Natural substrates and products: adenosine + H2O => inosine + NH3 [Homo sapiens, Bos taurus]
Inhibitors (-): erythro-9-(2-hydroxy-3-nonyl)adenine (i.e. EHNA) [Bos taurus, Homo sapiens]
KM: optimization of a spectrometric kinetic measurement method pure enzyme, kinetics in presence of substrate, product and inhibitor, overview [Bos taurus]; optimization of a spectrometric kinetic measurement method using Hut78 cell extract, kinetics in presence of substrate, product and inhibitor, overview [Homo sapiens]
Source tissue: commercial preparation (pure enzyme from calf intestine) [Bos taurus]; HUT-78 cell (T-cell lymphoma cell line) [Homo sapiens]; intestine (calf) [Bos taurus]
Names used: ADA [Homo sapiens, Bos taurus]

Terasaka, T.; Kinoshita, T.; Kuno, M.; Seki, N.; Tanaka, K.; Nakanishi, I. Structure-based design, synthesis, and structure-activity relationship studies of novel non-nucleoside adenosine deaminase inhibitors (2004), J. Med. Chem., 47, 3730-3743.
Organisms: Bos taurus
Protein: ADA (P56658)
Natural substrates and products: adenosine + H2O => inosine + NH3
Inhibitors (-): 1-[(R)-1-hydroxy-4-(1-methyl-5-(3-phenylpropoxy)indol-3-yl)-2-butyl]imidazole-4-carboxamide; 1-[(R)-1-hydroxy-4-(5-(3-phenylpropoxy)indol-1-yl)-2-butyl]imidazole-4-carboxamide; 1-[(R)-1-hydroxy-4-(6-(3-(1-methylbenzimidazol-2-yl)propionylamino)indol-1-yl)-2-butyl]imidazole-4-carboxamide; 1-[(R)-1-hydroxy-4-(6-(3-(3-pyridyl)propionylamino)indol-1-yl)-2-butyl]imidazole-4-carboxamide; 1-[(R)-1-hydroxy-4-(6-(3-(4-methoxyphenyl)propionylamino)indol-1-yl)-1-hydroxy-2-butyl]imidazole-4-carboxamide; 1-[(R)-1-hydroxy-4-(6-(3-(4-methylphenyl)propionylamino)indol-1-yl)-2-butyl]imidazole-4-carboxamide; 1-[(R)-1-hydroxy-4-(6-(3-phenylpropionylamino)indol-1-yl)-2-butyl]imidazole-4-carboxamide; 1-[(R)-1-hydroxy-4-(6-(3-phenylpropoxy)indol-1-yl)-2-butyl]imidazole-4-carboxamide; 1-[(R)-1-hydroxy-4-(6-(4-(4-methylphenyl)butyrylamino)indol-1-yl)-2-butyl]imidazole-4-carboxamide; 1-[(R)-1-hydroxy-4-(6-(4-phenylbutoxy)indol-1-yl)-2-butyl]imidazole-4-carboxamide; 1-[(R)-1-hydroxy-4-(6-(4-phenylbutyrylamino)indol-1-yl)-2-butyl]imidazole-4-carboxamide; 1-[(R)-1-hydroxy-4-(6-(5-phenylvalerylamino)indol-1-yl)-2-butyl]imidazole-4-carboxamide; 1-[(R)-1-hydroxy-4-(6-(6-phenylhexanoylamino)indol-1-yl)-2-butyl]imidazole-4-carboxamide; 1-[(R)-4-(5-(3-(4-chlorophenyl)propoxyl)-1-methylindol-3-yl)-1-hydroxy-2-butyl]imidazole-4-carboxamide; 1-[(R)-4-(5-hexyloxy-1-methylindol-3-yl)-1-hydroxy-2-butyl]imidazole-4-carboxamide; 1-[(R)-4-(5-hexyloxyindol-1-yl)-1-hydroxy-2-butyl]imidazole-4-carboxamide; 1-[(R)-4-(6-(3-(4-chlorophenyl)propoxy)indol-1-yl)-1-hydroxy-2-butyl]imidazole-4-carboxamide; 1-[(R)-4-(6-(3-benzylureido)indol-1-yl)-1-hydroxy-2-butyl]imidazole-4-carboxamide; 1-[(R)-4-(6-acetylaminoindol-1-yl)-1-hydroxy-2-butyl]imidazole-4-carboxamide; 1-[(R)-4-(6-butoxyindol-1-yl)-1-hydroxy-2-butyl]imidazole-4-carboxamide; 1-[(R)-4-(6-hexanoylaminoindol-1-yl)-1-hydroxy-2-butyl]imidazole-4-carboxamide; 1-[(R)-4-(6-hexyloxyindol-1-yl)-1-hydroxy-2-butyl]imidazole-4-carboxamide; erythro-9-(2-hydroxy-3-nonyl)adenine (i.e. (+)-EHNA); structure-based design, synthesis, and structure-activity relationship studies of non-nucleoside adenosine deaminase inhibitors, overview; pentostatin
Ki: 0.0000049 mM for 1-[(R)-4-(5-(3-(4-chlorophenyl)propoxyl)-1-methylindol-3-yl)-1-hydroxy-2-butyl]imidazole-4-carboxamide; 0.0000075 mM for 1-[(R)-4-(6-(3-benzylureido)indol-1-yl)-1-hydroxy-2-butyl]imidazole-4-carboxamide; 0.0000077 mM for 1-[(R)-1-hydroxy-4-(6-(5-phenylvalerylamino)indol-1-yl)-2-butyl]imidazole-4-carboxamide; 0.000011 mM for 1-[(R)-1-hydroxy-4-(6-(3-(1-methylbenzimidazol-2-yl)propionylamino)indol-1-yl)-2-butyl]imidazole-4-carboxamide; 0.000012 mM for 1-[(R)-1-hydroxy-4-(6-(4-phenylbutoxy)indol-1-yl)-2-butyl]imidazole-4-carboxamide; 0.000013 mM for 1-[(R)-4-(6-(3-(4-chlorophenyl)propoxy)indol-1-yl)-1-hydroxy-2-butyl]imidazole-4-carboxamide; 0.000013 mM for 1-[(R)-4-(5-hexyloxy-1-methylindol-3-yl)-1-hydroxy-2-butyl]imidazole-4-carboxamide; 0.000016 mM for 1-[(R)-1-hydroxy-4-(6-(4-phenylbutyrylamino)indol-1-yl)-2-butyl]imidazole-4-carboxamide; 0.000017 mM for 1-[(R)-1-hydroxy-4-(6-(3-(3-pyridyl)propionylamino)indol-1-yl)-2-butyl]imidazole-4-carboxamide; 0.000017 mM for 1-[(R)-1-hydroxy-4-(6-(3-phenylpropoxy)indol-1-yl)-2-butyl]imidazole-4-carboxamide; 0.000024 mM for 1-[(R)-4-(6-hexanoylaminoindol-1-yl)-1-hydroxy-2-butyl]imidazole-4-carboxamide; 0.000026 mM for 1-[(R)-1-hydroxy-4-(1-methyl-5-(3-phenylpropoxy)indol-3-yl)-2-butyl]imidazole-4-carboxamide; 0.00003 mM for 1-[(R)-1-hydroxy-4-(6-(3-phenylpropionylamino)indol-1-yl)-2-butyl]imidazole-4-carboxamide; 0.000034 mM for 1-[(R)-1-hydroxy-4-(6-(4-(4-methylphenyl)butyrylamino)indol-1-yl)-2-butyl]imidazole-4-carboxamide; 0.000038 mM for 1-[(R)-1-hydroxy-4-(6-(3-(4-methylphenyl)propionylamino)indol-1-yl)-2-butyl]imidazole-4-carboxamide; 0.000055 mM for 1-[(R)-4-(6-hexyloxyindol-1-yl)-1-hydroxy-2-butyl]imidazole-4-carboxamide; 0.000057 mM for 1-[(R)-1-hydroxy-4-(6-(3-(4-methoxyphenyl)propionylamino)indol-1-yl)-1-hydroxy-2-butyl]imidazole-4-carboxamide; 0.000091 mM for 1-[(R)-1-hydroxy-4-(6-(6-phenylhexanoylamino)indol-1-yl)-2-butyl]imidazole-4-carboxamide; 0.00024 mM for 1-[(R)-4-(6-butoxyindol-1-yl)-1-hydroxy-2-butyl]imidazole-4-carboxamide; 0.0013 mM for 1-[(R)-4-(6-acetylaminoindol-1-yl)-1-hydroxy-2-butyl]imidazole-4-carboxamide; 0.0019 mM for 1-[(R)-1-hydroxy-4-(5-(3-phenylpropoxy)indol-1-yl)-2-butyl]imidazole-4-carboxamide; 0.0062 mM for 1-[(R)-4-(5-hexyloxyindol-1-yl)-1-hydroxy-2-butyl]imidazole-4-carboxamide
Source tissue: intestine
Crystal structure: purified intestinal enzyme complexed with 1-[(R)-1-hydroxy-4-(6-(5-phenylvalerylamino)indol-1-yl)2-butyl]imidazole-4-carboxamide, 1-[(R)-1-hydroxy-4-(6-(3-phenylpropionylamino)indol-1-yl)2-butyl]imidazole-4-carboxamide, or 1-[(R)-4-(6-(3-benzylureido)indol-1-yl)-1-hydroxy-2-butyl]imidazole-4-carboxamide, protein solution is mixed with precipitant solution containing 100 mM MES, pH 6.0, 2.1 ammonium sulfate, and 2.5% v/v PEG 400, X-ray diffraction structure determination and analysis at 2.2 A resolution
Names used: ADA

Da Settimo, F.; Primofiore, G.; La Motta, C.; Taliani, S.; Simorini, F.; Marini, A.M.; Mugnaini, L.; Lavecchia, A.; Novellino, E.; Tuscano, D.; Martini, C. Novel, highly potent adenosine deaminase inhibitors containing the pyrazolo[3,4-d]pyrimidine ring system. Synthesis, structure-activity relationships, and molecular modeling studies (2005), J. Med. Chem., 48, 5162-5174.
Organisms: Bos taurus
Reaction and mechanism: adenosine + H2O = inosine + NH3 (structure-activity relationships)
Natural substrates and products: adenosine + H2O -> inosine + NH3
Metals and ions: Zn2+ (coordinated by His15, His17, His214, and Asp295)
Inhibitors (-): (S)-(-)-epoxydecane; 1-(hydroxymethyl)nonyl methanesulfonate; 1-(tert-butyldimethylsilanyloxy)-decan-2-ol; 1-(tert-butyldimethylsilanyloxymethyl)nonyl methanesulfonate; 1-alkyl-3-amino-4-pyrazolecarbonitriles; 1-alkyl-4-aminopyrazolo[3,4d]pyrimidines; 2-alkyl-4-aminopyrazolo[3,4d]pyrimidines; 3-amino-1-(2-hydroxy-3-nonyl)4-pyrazolecarbonitrile; 3-amino-1-(2-keto-3-nonyl)4-pyrazolecarbonitrile; 3-amino-1-beta-hydroxyalkyl-4-pyrazolecarbonitriles; 4-acetylamino-2-decylpyrazolo[3,4d]pyrimidine; 4-amino-1-(2-hydroxy-3-nonyl)pyrazolo[3,4d]pyrimidine; 4-amino-1-(beta-hydroxyethyl)pyrazolo[3,4d]pyrimidine; 4-amino-1-(beta-hydroxyoctyl)pyrazolo[3,4d]pyrimidine; 4-amino-2-decyl-6-phenylpyrazolo[3,4d]pyrimidine; erythro-9-(2-hydroxy-3-nonyl)adenine; molecular dynamic simulations of inhibitor-enzyme interaction, overview
Ki: 0.00000114 mM for erythro-9-(2-hydroxy-3-nonyl)adenine (pH 7.2, 30°C); 0.000066 mM for 4-amino-1-(2-hydroxy-3-nonyl)pyrazolo[3,4d]pyrimidine (pH 7.2, 30°C); 0.00462 mM for 4-amino-1-(beta-hydroxyethyl)pyrazolo[3,4d]pyrimidine (pH 7.2, 30°C)
Source tissue: commercial preparation (from spleen); spleen
Subunits: structure-activity relationships
pH optimum: 7.2 (assay at)
Temperature optimum: 30 °C (assay at)
Names used: ADA

Shu, Q.; Frieden, C. Relation of enzyme activity to local/global stability of murine adenosine deaminase: 19F NMR studies (2005), J. Mol. Biol., 345, 599-610.
Organisms: Mus musculus
Protein: Ada (P03958)
Natural substrates and products: adenosine + H2O => inosine + NH3 (the enzyme is crucial for purine metabolism and normal immune competence)
Substrates and products: adenosine + H2O => inosine + NH3
Metals and ions: Zn2+ (zinc-metalloenzyme, binding structure)
Inhibitors (-): 6-fluoro-D,L-tryptophan (adenosine analogue, induces conformational changes inhibiting the enzyme, structural mechanism, overview); adenosine analogues (induce conformational changes inhibiting the enzyme, structural mechanism, overview); loss of activity precedes the global secondary and tertiary structure transition when the enzyme is exposed to denaturant, structural mechanism, overview; purine riboside (adenosine analogue, induces conformational changes inhibiting the enzyme, structural mechanism, overview)
KM: thermodynamics and kinetics
Subunits: the enzyme has (beta/alpha)8-barrel structure with bound zinc
pH optimum: 7.4 (assay at)
Temperature optimum: 20 °C (assay at)
Names used: ADA

Vivekanandhan, S.; Soundararajan, C.C.; Tripathi, M.; Maheshwari, M.C. Adenosine deaminase and 5'-nucleotidase activities in peripheral blood T cells of multiple sclerosis patients (2005), Neurochem. Res., 30, 453-456.
Organisms: Homo sapiens
Protein: healthy and multiple sclerosis patients
Natural substrates and products: adenosine + H2O -> inosine + NH3 (the enzyme is involved in differentiation and maturation of the lymphoid system, the enzyme activity is decreased in multiple sclerosis patients irrespective of whether patients have relapsing-remitting or chronic progressive multiple sclerosis, overview)
Substrates and products: adenosine + H2O -> inosine + NH3
Specific activity: enzyme activity in T-lymphocytes of healthy persons and multiple sclerosis patients
Source tissue: T-lymphocyte (from peripheral blood)
Names used: ADA

Okur, E.; Inanc, F.; Yildirim, I.; Kilinc, M.; Kilic, M.A. Malondialdehyde level and adenosine deaminase activity in nasal polyps (2006), Otolaryngol. Head Neck Surg., 134, 37-40.
Organisms: Homo sapiens
Natural substrates and products: adenosine + H2O -> inosine + NH3 (the enzyme activity is correlated with the content in malonaldehyde in nasal polyps and nasal mucosa, overview)
Substrates and products: adenosine + H2O -> inosine + NH3
Specific activity: enzyme activity in nasal polyps and nasal mucosa
Source tissue: nasal mucosa; nasal polyp
Names used: ADA

Yilmaz, H.R.; Sogut, S.; Ozyurt, B.; Ozugurlu, F.; Sahin, S.; Isik, B.; Uz, E.; Ozyurt, H. The activities of liver adenosine deaminase, xanthine oxidase, catalase, superoxide dismutase enzymes and the levels of malondialdehyde and nitric oxide after cisplatin toxicity in rats: protective effect of caffeic acid phenethyl ester (2005), Toxicol. Ind. Health, 21, 67-73.
Organisms: Rattus norvegicus
Protein: Wistar albino rats
Natural substrates and products: adenosine + H2O => inosine + NH3
Activators (+): cisplatin (cisplatin intoxification increases the enzyme activity in vivo, supressable by caffeic acid phenethyl ester)
Inhibitors (-): caffeic acid phenethyl ester (reduces the enzyme activity in vivo, suppresses the induction of the enzyme by cisplatin in vivo)
Source tissue: liver
Names used: AD

Wu, J.Z.; Yeh, L.T.; Lin, C.C.; Hong, Z. Conversion of viramidine to ribavirin in vivo by adenosine deaminase and its inhibition by 2-deoxycoformycin (2006), Antiviral Chem. Chemother., 17, 33-39.
Organisms: Rattus norvegicus
Protein: Sprague-Dawley rats
Natural substrates and products: viramidine + H2O -> ribavirin + NH3 (the enzyme catalyzes viramidine deamination to ribavirin in vivo as a prodrug conversion to active drug, pharmacokinetic analysis, overview)
Substrates and products: viramidine + H2O -> ribavirin + NH3 (substrate and product determination by LC-MS)
Inhibitors (-): 2-Deoxycoformycin
Names used: ADA

Kuno, M.; Seki, N.; Tsujimoto, S.; Nakanishi, I.; Kinoshita, T.; Nakamura, K.; Terasaka, T.; Nishio, N.; Sato, A.; Fujii, T. Anti-inflammatory activity of non-nucleoside adenosine deaminase inhibitor FR234938 (2006), Eur. J. Pharmacol., 534, 241-249.
Organisms: Homo sapiens
Natural substrates and products: 2'-deoxyadenosine + H2O => 2'-deoxyinosine + NH3; adenosine + H2O => inosine + NH3 (metabolization of extracellular adenosine leads to exacerbation of inflammation)
Substrates and products: adenosine + H2O => inosine + NH3 (metabolization of extracellular adenosine)
Inhibitors (-): FR234938 (i.e. 1-((1R,2S)-2-hydroxy-1-(2-(1-naphthyl)ethyl)propyl)1H-imidazole-4-carboxamine, a non-nucleoside inhibitor, the inhibition is blocked by an A2a adenosine receptor antagonist); pentostatin (i.e. (8R)-3-[(2R,4S,5R)-4-hydroxy-5-(hydroxymethyl)tetrahydro-2-furanyl]-3,6,7,8-tetrahydroimidazo[4,5-d][1,3]diazepin-8-ol)
IC50: 0.000027 mM for FR234938 (pH 7.4, 22°C)
Source tissue: SKW6.4 cell
pH optimum: 7.4 (assay at)
Temperature optimum: 22 °C (assay at room temperature)
Cloning: enzyme expression in an enzyme-deficient Escherichia coli strain Sphi3834
Application: drug development (enzyme inhibitor FR234938 might be effective as an anti-rheumatic and anti-inflammatory drug by modulating the host-defense concentrations of adenosine)